Candidate Homo sapiens genes, from OCR of the figure and alias matching: HGF, EGF, JAK2, STAT3, SRC

Caption: During renal development, membrane-anchored, full-length PC1 may cause direct activation of STAT3 via JAK2 that is associated with its C-terminal cytoplasmic tail. Direct STAT3 activation by PC1 would be an intrinsic pathway that is independent of growth factor-mediated STAT3 signaling. It is currently unknown how the activation of STAT3 by full-length PC1 is regulated. It is possible that an - yet unidentified - extracellular ligand may trigger STAT3 activation, or that the extracellular domain of PC1 engages in homo-typic interactions. It is also possible that fluid flow may regulate this activity. During renal injury and in PKD PC1 appears to undergo proteolytic cleavage that releases its cytoplasmic tail into the cytoplasm. This turns “off” the ability of the remaining membrane-anchored portion of PC1 to activate STAT3. However, the soluble PC1 tail can now translocate to the nucleus and co-activate STAT3 that has been activated by prior growth factor signaling. In addition to STAT3, the cleaved PC1 tail can also co-activate STAT1 and STAT6 (not shown here). Therefore, the cleaved PC1 tail may have the ability to amplify different signaling pathways that lead to different cellular responses depending on the growth factor and cytokine environment.
Paper: STAT3 Signaling in Polycystic Kidney Disease. Thomas Weimbs, et al. Drug Discov Today Dis Mech. ;10(3-4):e113-e118. PMC4624194, F1
Pathway figure: STAT3 Signaling in Polycystic Kidney Disease
